Reaction: H2O + N-[(R)-3-Hydroxybutyryl]-L-glutamyl-L-leucyl-6-aminohexanyl-L-aspartyl-D-leucyl-L-leucyl-N-acetylcysteamine thioester <-> N-Acetylcysteamine + N-[(R)-3-Hydroxybutyryl]-L-glutamyl-L-leucyl-6-aminohexanyl-L-aspartyl-D-leucyl-L-leucine (SABIO-RK)

Bacillus subtilis: Thiolester hydrolases (EC 3.1.2), srfAD (Q08788). Source: Characterization of the surfactin synthetase C-terminal thioesterase domain as a cyclic depsipeptide synthase (PMID 12416979).
  H2O + N-[(R)-3-Hydroxybutyryl]-L-glutamyl-L-leucyl-6-aminohexanyl-L-aspartyl-D-leucyl-L-leucyl-N-acetylcysteamine thioester => N-[(R)-3-Hydroxybutyryl]-L-glutamyl-L-leucyl-6-aminohexanyl-L-aspartyl-D-leucyl-L-leucine + N-Acetylcysteamine